Topors (MGI:MGI:2146189)
Organism: Mus musculus
Type: Gene Ontology causal activity model

Annotated activities:
- Topors acts causally upstream of or within positive regulation of DNA-templated transcription [PMID 15735665]
- Topors acts causally upstream of or within intrinsic apoptotic signaling pathway in response to DNA damage by p53 class mediator [PMID 15735665]
- Topors acts causally upstream of or within DNA damage response [PMID 15735665]
- Topors acts causally upstream of or within regulation of cell population proliferation [PMID 15735665]
- Topors has protein binding; input Phc2 [PMID 15735665]
- Topors has protein binding; input Trp53 [PMID 15735665]
Other statements:
- Topors (located in nucleus) [PMID 15735665]